Organism: Bos taurus
Type: enzyme
General function: Involved in heme binding
Specific function: Membrane-anchoring subunit of succinate dehydrogenase (SDH) that is involved in complex II of the mitochondrial electron transport chain and is responsible for transferring electrons from succinate to ubiquinone (coenzyme Q).

Associated metabolites
Heme

Protein: Mitochondrial succinate dehydrogenase complex subunit D (gene SDHD, UniProt B8Y899, BMDBP00019)